Lampranthin II (cpd05459) in ModelSEED biochemistry

formula C34H33N2O16, charge -1, mass 724.0; SMILES COc1cc(C=CC(=O)OC[C@H]2O[C@@H](Oc3cc4c(cc3O)[N+](=CC=C3C=C(C(=O)[O-])[NH2+][C@H](C(=O)[O-])C3)[C@H](C(=O)[O-])C4)[C@H](O)[C@@H](O)[C@@H]2O)ccc1O; InChIKey BRMDRKOAVZEJCS-WPUGSIMNSA-M

KEGG C08552

Formed in:
- Betanin + 1-Feruloyl-D-glucose <=> D-Glucose + Lampranthin II (rxn14211, EC 2.3.1.-)
- Betanin + 1-Feruloyl-D-glucose <=> beta-D-Glucose + Lampranthin II (rxn15806, EC 2.3.1.-)
- Betanin + 1-Feruloyl-D-glucose <=> Lampranthin II + alpha-D-Glucose (rxn15807, EC 2.3.1.-)